Organism: Ruegeria sp. (strain TM1040) (Silicibacter sp.)

Sub-pathway: 5-phospho-alpha-D-ribose 1-diphosphate from D-ribose 5-phosphate (route II)
Step 3 of 3: Ribose 1,5-bisphosphate phosphokinase PhnN, gene phnN (TM1040_3697), UniProt Q1GL02, EC 2.7.4.23
  alpha-D-ribose 1,5-bisphosphate + ATP = 5-phospho-alpha-D-ribose 1-diphosphate + ADP [RHEA:20109]
  Evidence for the pathway: by sequence model

Pathway: 5-phospho-alpha-D-ribose 1-diphosphate biosynthesis (metabolic intermediate biosynthesis) in Ruegeria sp. (strain TM1040) (Silicibacter sp.).
